UDP-N-acetyl-alpha-D-glucosamine biosynthesis in Bifidobacterium longum (strain DJO10A)

Class: Nucleotide-sugar biosynthesis

Sub-pathway: N-acetyl-alpha-D-glucosamine 1-phosphate from alpha-D-glucosamine 6-phosphate (route II)
Step 2 of 2: Bifunctional protein GlmU, gene glmU (BLD_0718), UniProt B3DSP5, EC 2.7.7.23, 2.3.1.157
  alpha-D-glucosamine 1-phosphate + acetyl-CoA = N-acetyl-alpha-D-glucosamine 1-phosphate + CoA + H(+) [RHEA:13725]
  N-acetyl-alpha-D-glucosamine 1-phosphate + UTP + H(+) = UDP-N-acetyl-alpha-D-glucosamine + diphosphate [RHEA:13509]
  Cofactors: Mg(2+)
  Location: Cytoplasm
  Function: Catalyzes the last two sequential reactions in the de novo biosynthetic pathway for UDP-N-acetylglucosamine (UDP-GlcNAc). The C-terminal domain catalyzes the transfer of acetyl group from acetyl coenzyme A to glucosamine-1-phosphate (GlcN-1-P) to produce N-acetylglucosamine-1-phosphate (GlcNAc-1-P), which is converted into UDP-GlcNAc by the transfer of uridine 5-monophosphate (from uridine 5-triphosphate), a reaction catalyzed by the N-terminal domain.
  Evidence for the pathway: by sequence model

Sub-pathway: UDP-N-acetyl-alpha-D-glucosamine from N-acetyl-alpha-D-glucosamine 1-phosphate
Step 1 of 1: Bifunctional protein GlmU, gene glmU (BLD_0718), UniProt B3DSP5, EC 2.7.7.23, 2.3.1.157
  alpha-D-glucosamine 1-phosphate + acetyl-CoA = N-acetyl-alpha-D-glucosamine 1-phosphate + CoA + H(+) [RHEA:13725]
  N-acetyl-alpha-D-glucosamine 1-phosphate + UTP + H(+) = UDP-N-acetyl-alpha-D-glucosamine + diphosphate [RHEA:13509]
  Cofactors: Mg(2+)
  Location: Cytoplasm
  Evidence for the pathway: by sequence model
